Complex: INSR-Iqgap1-Irs1 complex
Organism: Mammalia
Source: CORUM 5.0

Subunits:
- INSR
- Iqgap1
- Irs1